Organism: Bos taurus
Type: enzyme
General function: Carbohydrate transport and metabolism

Reactions:
Beta-D-Glucose 6-phosphate + NADP => Gluconolactone + NADPH

Associated metabolites:
NADP; NADPH; NAD; Glucose 6-phosphate

Protein: Glucose-6-phosphate 1-dehydrogenase (gene H6PD, UniProt Q0P587, BMDBP00992)